Curated chemical-gene interactions, Comparative Toxicogenomics Database
Organism: Rattus norvegicus

Effects on cell and tissue processes:
- the compound inhibits the reaction [Gentamicins results in increased cell death], in Organ of Corti, Hair Cells, Auditory, Cells, Cultured (PMID 20709153)
- [beta-N-methylamino-L-alanine affects ganglioside biosynthetic process] which results in decreased abundance of the compound, in Hippocampus (PMID 27956354)

Compound: G(M3) Ganglioside (MeSH D005679)
